Reaction: H(+) + desmosterol + NADPH = NADP(+) + cholesterol
Mass and charge balanced.
Compounds:
- H(+) (MNXM1; mnx:PROTON), H, charge 1, SMILES [H+]
- desmosterol (MNXM730572; chebi:17737), C27H44O, charge 0, SMILES CC(C)=CCC[C@@H](C)[C@H]1CC[C@H]2[C@@H]3CC=C4C[C@@H](O)CC[C@]4(C)[C@H]3CC[C@]12C
- NADPH (MNXM738702; chebi:57783), C21H26N7O17P3, charge -4, SMILES NC(=O)C1=CN([C@@H]2O[C@H](COP(=O)([O-])OP(=O)([O-])OC[C@H]3O[C@@H](N4C=NC5=C4N=CN=C5N)[C@H](OP(=O)([O-])[O-])[C@@H]3O)[C@@H](O)[C@H]2O)C=CC1
- NADP(+) (MNXM5; chebi:58349), C21H25N7O17P3, charge -3, SMILES NC(=O)C1=CC=C[N+]([C@@H]2O[C@H](COP(=O)([O-])OP(=O)([O-])OC[C@H]3O[C@@H](N4C=NC5=C4N=CN=C5N)[C@H](OP(=O)([O-])[O-])[C@@H]3O)[C@@H](O)[C@H]2O)=C1
- cholesterol (MNXM726122; chebi:16113), C27H46O, charge 0, SMILES CC(C)CCC[C@@H](C)[C@H]1CC[C@H]2[C@@H]3CC=C4C[C@@H](O)CC[C@]4(C)[C@H]3CC[C@]12C

The same reaction in each source database:
- BiGG: Nicotinamide adenine dinucleotide phosphate + Chsterol c = H+ + Nicotinamide adenine dinucleotide phosphate - reduced + Desmosterol; 3beta-cholesta-5,24-dien-3-ol
- KEGG: Cholesterol + NADP+ <=> Desmosterol + H+ + NADPH
- MetaCyc: cholesterol + NADP+ <= desmosterol + NADPH + H+
- Rhea: cholesterol + NADP(+) = desmosterol + NADPH + H(+)
- ModelSEED: NADP + Cholesterol = NADPH + H+ + Desmosterol
- ModelSEED: NADPH + H+ + Desmosterol = NADP + Cholesterol
- VMH: h + Nicotinamide adenine dinucleotide phosphate - reduced + desmosterol => Nicotinamide adenine dinucleotide phosphate + cholesterol

Names: Desmosterol reductase; Desmosterol Reductase; cholesterol:NADP+ Delta24-oxidoreductase; R01457; RXN66-28.r; Delta(24)-sterol reductase
EC numbers: 1.3.1.72 (Delta(24)-sterol reductase)
Source identifiers: BiGG DSMSTOLR, BiGG DSREDUCr, KEGG R01457, MetaCyc RXN66-28, Rhea 36391, ModelSEED rxn01063, ModelSEED rxn26890, VMH DSREDUCr, VMH HMR_1526, VMH RE3129N
MetaNetX MNXR97801
